Protein: TUT1 (terminal uridylyl transferase 1, U6 snRNA-specific)
Species: Homo sapiens
Database: PhosphoSitePlus regulatory sites
Protein type: EC 2.7.7.19; EC 2.7.7.52; Nucleolus; Transferase
UniProt: Q9H6E5

Modified sites with a known effect (1):
- S6 phosphorylation: __MAAVDsDVESLPR | function: molecular association, regulation | process: transcription, induced; translation, induced | protein binding: RBM21 (induced) | other binding: RNA (induced) | note: CDH1, CDH13, KISS1R, NME1, WIF1 wound healing | PMID 26138484; 29203642
